# AKR1A1 (aldo-keto reductase family 1 member A1)

Organism: Homo sapiens
Source: OmniPath curated transcription factor targets

Targets, with the resources that list them (1):
- HEBP1 (heme binding protein 1): KEGG
